Text mining of the figure suggests these Homo sapiens genes: PDHB, PDHX, ENO4, ENO3, DLAT, ENO2, PDHA2, PRKG1, DLD, PDHA1, PAEP, VCAN, SSB, ENO1

Caption: Physiological roles of S-bacillithiolations for OhrR and MetE in B. subtilis and for Gap of S. aureus. NaOCl leads to S-bacillithiolation of OhrR and MetE as main targets in B. subtilis that have regulatory roles under NaOCl stress. S-bacillithiolation inactivates the OhrR repressor, leading to induction of the OhrA peroxiredoxin that confers resistance to NaOCl and OHP. S-bacillithiolation of the methionine synthase MetE at its active site Cys730 and of other enzymes of the Cys and Met biosynthesis pathway (YxjG, PpaC, SerA, MetI) leads to methionine auxotrophy. In S. aureus, the glycolytic Gap is the main target for S-bacillithiolation under NaOCl stress. S-bacillithiolation of the Gap active site Cys151 leads to reversible Gap inactivation and prevents its overoxidation to Cys sulfonic acid. Gap inactivation under oxidative stress might redirect the glycolytic flux into the PPP for NADPH regeneration, as shown in yeast cells. Gap, glyceraldehyde-3-phosphate dehydrogenase; OHP, organic hydroperoxide; PPP, pentose phosphate pathway.
Paper: The Role of Bacillithiol in Gram-Positive Firmicutes. Pete Chandrangsu, et al. Antioxid Redox Signal. 2018 Feb 20;28(6):445-462. PMC5790435, F7
Pathway figure: Bacillithiol in Gram-Positive Firmicutes
